Pathway: 7,8-dihydroneopterin triphosphate biosynthesis
Organism: Saccharolobus islandicus (strain M.14.25 / Kamchatka #1) (Sulfolobus islandicus)

Class: Cofactor biosynthesis

Sub-pathway: 7,8-dihydroneopterin triphosphate from GTP
Step 1 of 1: GTP cyclohydrolase 1, gene folE (M1425_1739), UniProt C3MXF1, EC 3.5.4.16
  GTP + H2O = 7,8-dihydroneopterin 3'-triphosphate + formate + H(+) [RHEA:17473]
  Evidence for the pathway: by sequence model
